THF - Clostridiaceae
Clostridiaceae, RegPrecise 3

Biological process: Folate metabolism
Effector: Tetrahydrofolate
Regulator family: RF01831
Regulator type: RNA regulatory element
Genomes: Clostridium tetani E88 (1 genes); Clostridium acetobutylicum ATCC 824 (1 genes); Clostridium sp. OhILAs (1 genes); Clostridium novyi NT (1 genes); Clostridium cellulolyticum H10 (1 genes); Clostridium scindens ATCC 35704 (1 genes); Clostridium bolteae ATCC BAA-613 (1 genes); Clostridium botulinum A str. ATCC 3502 (1 genes); Clostridium kluyveri DSM 555 (2 genes); Clostridium nexile DSM 1787 (1 genes)

Regulated gene orthologs, most conserved first:
- folT (Substrate-specific component FolT of folate ECF transporter): 10 of 10 genomes (CTC01689, CAC2418, Clos_2421, NT01CX_2426, Ccel_1395, CLOSCI_01152, CLOBOL_05170, CBO0790, CKL_1477, CLONEX_03228)
